nucleolar protein 9
KEGG ortholog K14790
Symbol: NOP9

## Functional classification
  KEGG Orthology (KO) > Brite Hierarchies > Protein families: genetic information processing > Ribosome biogenesis
  Ribosome biogenesis > Eukaryotic type > 90S particles > Other 90S particles

## Genes in model organisms
  Homo sapiens (human): NOP9
  Mus musculus (house mouse): Nop9
  Drosophila melanogaster (fruit fly): CG11123
  Saccharomyces cerevisiae (budding yeast): NOP9
  Arabidopsis thaliana (thale cress): PUM23
  Rattus norvegicus (rat): Nop9
  Danio rerio (zebrafish): nop9
  Schizosaccharomyces pombe (fission yeast): nop9
  Oryza sativa japonica (Japanese rice): 4348523

## References
  Thomson E et al. Nop9 is an RNA binding protein present in pre-40S ribosomes and required for 18S rRNA synthesis in yeast. RNA 13:2165-74 (2007) PMID:17956976
